Pathway figure: PSA regulatory mechanism of VRC metabolism
Paper: Bacteroides Fragilis Polysaccharide A Ameliorates Abnormal Voriconazole Metabolism Accompanied With the Inhibition of TLR4/NF-κB Pathway. Xiaokang Wang, et al. Front Pharmacol. 2021;12:663325. PMC8115215, F8
Text mining of the figure suggests these Homo sapiens genes: CYP2C19, IL1B, TRAF6, MYD88

Caption: Schematic illustration of PSA regulatory mechanism of VRC metabolism. PSA inhibits the TLR4/NF-κB axis signal transduction pathway induced by LPS, suppressed the secretion of mature IL-1β in the cytoplasm, promotes the expression of liver drug metabolic enzyme (CYP2C19) and transporter (P-gp and its protein coding gene ABCB1), and finally improves the metabolic ability of voriconazole.
